# RAD21+SMC1A+SMC3+STAG1
Organism: Homo sapiens
Identifier: complex of O60216_Q14683_Q8WVM7_Q9UQE7

Regulation collected from pathway and interaction resources:
- MAJIN+TERB1+TERB2 complex activates RAD21+SMC1A+SMC3+STAG1 [SIGNOR; PMID 27025256]
- NIPBL (Nipped-B-like protein) activates RAD21+SMC1A+SMC3+STAG1 [SIGNOR; PMID 28914604]
- SGO1 (Shugoshin 1) activates RAD21+SMC1A+SMC3+STAG1 [SIGNOR; PMID 24055156]
- TERB2 (Telomere repeats-binding bouquet formation protein 2) activates RAD21+SMC1A+SMC3+STAG1 [SIGNOR; PMID 27025256]
- WAPL (Wings apart-like protein homolog) inhibits RAD21+SMC1A+SMC3+STAG1 [SIGNOR; PMID 17113138]

Intercellular roles and location: intracellular